Glucocorticoid receptor pathway
Homo sapiens pathway, WikiPathways WP2880
Classified as: glucocorticoid signaling pathway; signaling pathway

The glucocorticoid receptor (GR, a.k.a. NR3C1) is a nuclear receptor that is activated upon binding of cortisol or glucocorticoids. It mainly regulates gene expression of several groups of genes in two ways. It can stimulate anti-inflammatory genes, or inhibit the transcription of pro-inflammatory genes.

Steps of the pathway (the order is not curated; it follows the arrows of the diagram):
1. GR ligand leads to NR3C1:HSP90AA1:PTGES3 complex
2. NR3C1:HSP90AA1:PTGES3 complex leads to NR3C1:Ligand complex + (HSP90AA1, PTGES3)
3. NR3C1:Ligand complex leads to 2xNR3C1:2xLigand complex
4. 2xNR3C1:2xLigand complex inhibits NFKB2 [nucleus]
5. 2xNR3C1:2xLigand complex inhibits JUN [nucleus]
6. 2xNR3C1:2xLigand complex leads to nGRE (2xNR3C1:2xLigand complex)
7. 2xNR3C1:2xLigand complex leads to GRE (2xNR3C1:2xLigand complex)
8. nGRE [nucleus] -- Genes [nucleus]
9. GRE [nucleus] -- Genes [nucleus]

Also drawn, without a connecting line: (EDN2, RGS2, CDC42EP3, FGD4, EPB41L4B, PPP1R14C, TGFBR3, ANKRD1, SEC14L1, DNER, CPEB4, AKAP13, POU5F1); (CCL20, ALOX5AP, TSC22D3, THBD); (MGAM, ANGPTL4, ETNK2, B3GNT5); (BHLHE40, ARL5B, CXCR7 (ACKR3), ENC1, ZIC2, PLK2); (SPINK13, PRRG4, GPR115 (ADGRF4), GPR153, LRRC8A, SRGN, DNAJC15, ABHD2, SDPR (CAVIN2), TNS4); (SERTAD2, CUL1, FGFBP1, SERPINB9); (SLC26A2, SCNN1A, SLC19A2, STOM, MT1IP); (NAV3, AMIGO2, KTN1, PMP2); (NR1I3, NR1I2, RXRA); (IL11, CCL2, PTGS2, PDE4B); (SNAI2, BIRC3, SPRY1, GADD45B, BIRC2, CDKN1C, TNFAIP3, MFGE8, S100P)

Gene products (71): JUN, NR3C1, NFKB2, HSP90AA1, PTGES3, BHLHE40, NAV3, IL11, AMIGO2, SERTAD2, ARL5B, ACKR3, CUL1, FGFBP1, KTN1, SERPINB9, CCL2, ENC1, PTGS2, ZIC2, PMP2, PDE4B, PLK2, CCL20, EDN2, MGAM, RGS2, ALOX5AP, TSC22D3, CDC42EP3, SNAI2, BIRC3, SPINK13, SPRY1, GADD45B, PRRG4, FGD4, SLC26A2, EPB41L4B, ADGRF4, PPP1R14C, BIRC2, GPR153, TGFBR3, ANGPTL4, LRRC8A, ANKRD1, THBD, CDKN1C, SCNN1A, SLC19A2, TNFAIP3, SRGN, STOM, SEC14L1, DNAJC15, DNER, MFGE8, ABHD2, CPEB4, CAVIN2, MT1IP, ETNK2, B3GNT5, AKAP13, POU5F1, TNS4, S100P, NR1I3, NR1I2, RXRA

Small molecules: GR ligand (CHEBI:63562), Ligand (CHEBI:63562)

Diagram labels: TATA box; GR inhibitory target genes; GR stimulatory target genes; Growth and apoptosis; Other; Signal transduction; Inflammation; Nuclear receptors; Metabolism; Transport
Notes on components:
- JUN: jun proto-oncogene
- NR3C1: nuclear receptor subfamily 3, group C, member 1 (glucocorticoid receptor)
- NFKB2: nuclear factor of kappa light polypeptide gene enhancer in B-cells 2 (p49/p100)
- HSP90AA1: heat shock protein 90kDa alpha (cytosolic), class A member 1
- PTGES3: prostaglandin E synthase 3 (cytosolic)
- BHLHE40: basic helix-loop-helix family, member e40
- NAV3: neuron navigator 3
- IL11: interleukin 11
- AMIGO2: adhesion molecule with Ig-like domain 2
- SERTAD2: SERTA domain containing 2
- ARL5B: ADP-ribosylation factor-like 5B
- CXCR7 (ACKR3): atypical chemokine receptor 3
- FGFBP1: fibroblast growth factor binding protein 1
- KTN1: kinectin 1 (kinesin receptor)
- SERPINB9: serpin peptidase inhibitor, clade B (ovalbumin), member 9
- CCL2: chemokine (C-C motif) ligand 2
- ENC1: ectodermal-neural cortex 1 (with BTB domain)
- PTGS2: prostaglandin-endoperoxide synthase 2 (prostaglandin G/H synthase and cyclooxygenase)
- ZIC2: Zic family member 2
- PMP2: peripheral myelin protein 2
- PDE4B: phosphodiesterase 4B, cAMP-specific
- PLK2: polo-like kinase 2
- CCL20: chemokine (C-C motif) ligand 20
- MGAM: maltase-glucoamylase
- RGS2: regulator of G-protein signaling 2
- ALOX5AP: arachidonate 5-lipoxygenase-activating protein
- TSC22D3: TSC22 domain family, member 3
- CDC42EP3: CDC42 effector protein (Rho GTPase binding) 3
- SNAI2: snail family zinc finger 2
- BIRC3: baculoviral IAP repeat containing 3
- SPINK13: serine peptidase inhibitor, Kazal type 13 (putative)
- SPRY1: sprouty homolog 1, antagonist of FGF signaling (Drosophila)
- GADD45B: growth arrest and DNA-damage-inducible, beta
- PRRG4: proline rich Gla (G-carboxyglutamic acid) 4 (transmembrane)
- FGD4: FYVE, RhoGEF and PH domain containing 4
- SLC26A2: solute carrier family 26 (anion exchanger), member 2
- EPB41L4B: erythrocyte membrane protein band 4.1 like 4B
- GPR115 (ADGRF4): adhesion G protein-coupled receptor F4
- PPP1R14C: protein phosphatase 1, regulatory (inhibitor) subunit 14C
- BIRC2: baculoviral IAP repeat containing 2
- GPR153: G protein-coupled receptor 153
- TGFBR3: transforming growth factor, beta receptor III
- ANGPTL4: angiopoietin-like 4
- LRRC8A: leucine rich repeat containing 8 family, member A
- ANKRD1: ankyrin repeat domain 1 (cardiac muscle)
- THBD: thrombomodulin
- CDKN1C: cyclin-dependent kinase inhibitor 1C (p57, Kip2)
- SCNN1A: sodium channel, non voltage gated 1 alpha subunit
- SLC19A2: solute carrier family 19 (thiamine transporter), member 2
- TNFAIP3: tumor necrosis factor, alpha-induced protein 3
- SEC14L1: SEC14-like 1 (S. cerevisiae)
- DNAJC15: DnaJ (Hsp40) homolog, subfamily C, member 15
- DNER: delta/notch-like EGF repeat containing
- MFGE8: milk fat globule-EGF factor 8 protein
- ABHD2: abhydrolase domain containing 2
- CPEB4: cytoplasmic polyadenylation element binding protein 4
- SDPR (CAVIN2): serum deprivation response
- MT1IP: metallothionein 1I, pseudogene
- ETNK2: ethanolamine kinase 2
- B3GNT5: UDP-GlcNAc:betaGal beta-1,3-N-acetylglucosaminyltransferase 5
- AKAP13: A kinase (PRKA) anchor protein 13
- POU5F1: POU class 5 homeobox 1
- S100P: S100 calcium binding protein P
- NR1I3: nuclear receptor subfamily 1, group I, member 3
- NR1I2: nuclear receptor subfamily 1, group I, member 2
- RXRA: retinoid X receptor, alpha
Literature for components:
- NR3C1: PMID 12573484
- NR3C1: PMID 12573484, 15541765
- NR1I3: PMID 12573484
- NR1I2: PMID 12573484
- RXRA: PMID 15610735, 11803135, 12573484
References:
- Nilsson S et al. . PMID 21124311
- Weiss C et al. (2008) TCDD deregulates contact inhibition in rat liver oval cells via Ah receptor, JunD and cyclin A. Oncogene. PMID 17952121
- Han S et al. (2009) Mechanism of vitamin D receptor inhibition of cholesterol 7alpha-hydroxylase gene transcription in human hepatocytes. Drug Metab Dispos. PMID 19106115
- Hashimoto K et al. . PMID 21908933
- Handschin C et al. (2005) Regulatory network of lipid-sensing nuclear receptors: roles for CAR, PXR, LXR, and FXR. Arch Biochem Biophys. PMID 15581595
- Smoak KA et al. (2004) Mechanisms of glucocorticoid receptor signaling during inflammation. Mech Ageing Dev. PMID 15541765
- Cai Y et al. (2002) The role of hepatocyte RXR alpha in xenobiotic-sensing nuclear receptor-mediated pathways. Eur J Pharm Sci. PMID 11803135
- Timsit YE et al. (2007) CAR and PXR: the xenobiotic-sensing receptors. Steroids. PMID 17284330
- Echchgadda I et al. (2004) Dehydroepiandrosterone sulfotransferase is a target for transcriptional induction by the vitamin D receptor. Mol Pharmacol. PMID 14978251
- Gadaleta RM et al. (2010) Bile acids and their nuclear receptor FXR: Relevance for hepatobiliary and gastrointestinal disease. Biochim Biophys Acta. PMID 20399894
- Hariparsad N et al. (2009) Identification of pregnane-X receptor target genes and coactivator and corepressor binding to promoter elements in human hepatocytes. Nucleic Acids Res. PMID 19129222
- Vezina CM et al. (2004) Subchronic exposure to TCDD, PeCDF, PCB126, and PCB153: effect on hepatic gene expression. Environ Health Perspect. PMID 15598615
- Lindsey S et al. . PMID 21226706
- Hockley SL et al. (2007) AHR- and DNA-damage-mediated gene expression responses induced by benzo(a)pyrene in human cell lines. Chem Res Toxicol. PMID 17944540
- Mandard S et al. (2004) Peroxisome proliferator-activated receptor alpha target genes. Cell Mol Life Sci. PMID 14999402
- Rowlands JC et al. (1997) Aryl hydrocarbon receptor-mediated signal transduction. Crit Rev Toxicol. PMID 9099515
- Drocourt L et al. (2002) Expression of CYP3A4, CYP2B6, and CYP2C9 is regulated by the vitamin D receptor pathway in primary human hepatocytes. J Biol Chem. PMID 11991950
- Le Vee M et al. (2010) Involvement of aryl hydrocarbon receptor in basal and 2,3,7,8-tetrachlorodibenzo-p-dioxin-induced expression of target genes in primary human hepatocytes. Toxicol In Vitro. PMID 20619336
- Pavek P et al. (2008) Xenobiotic-induced transcriptional regulation of xenobiotic metabolizing enzymes of the cytochrome P450 superfamily in human extrahepatic tissues. Curr Drug Metab. PMID 18288955
- Mimura J et al. (2003) Functional role of AhR in the expression of toxic effects by TCDD. Biochim Biophys Acta. PMID 12573486
- Echchgadda I et al. (2007) The xenobiotic-sensing nuclear receptors pregnane X receptor, constitutive androstane receptor, and orphan nuclear receptor hepatocyte nuclear factor 4alpha in the regulation of human steroid-/bile acid-sulfotransferase. Mol Endocrinol. PMID 17595319
- Tachibana K et al. . PMID 16197558
- Xu RX et al. (2004) A structural basis for constitutive activity in the human CAR/RXRalpha heterodimer. Mol Cell. PMID 15610735
- Li AC et al. . PMID 15489539
- Handschin C et al. . PMID 15581595
- Bock KW . PMID 21420387
- . PMID 12573484
- Sugatani J et al. . PMID 11343253
- Krogsdam AM et al. (2002) Nuclear receptor corepressor-dependent repression of peroxisome-proliferator-activated receptor delta-mediated transactivation. Biochem J. PMID 11903058
- Maglich JM et al. (2003) Identification of a novel human constitutive androstane receptor (CAR) agonist and its use in the identification of CAR target genes. J Biol Chem. PMID 12611900
- Köhle C et al. (2007) Coordinate regulation of Phase I and II xenobiotic metabolisms by the Ah receptor and Nrf2. Biochem Pharmacol. PMID 17266942
- Willson TM et al. (2002) PXR, CAR and drug metabolism. Nat Rev Drug Discov. PMID 12120277
- Haarmann-Stemmann T et al. (2009) Growth factors, cytokines and their receptors as downstream targets of arylhydrocarbon receptor (AhR) signaling pathways. Biochem Pharmacol. PMID 18848820
- Weiss C et al. (2005) TCDD induces c-jun expression via a novel Ah (dioxin) receptor-mediated p38-MAPK-dependent pathway. Oncogene. PMID 15897893
- Maglich JM et al. (2004) The nuclear receptor CAR is a regulator of thyroid hormone metabolism during caloric restriction. J Biol Chem. PMID 15004031
- Fijten RR et al. (2013) Pathways for ligand activated nuclear receptors to unravel the genomic responses induced by hepatotoxicants. Curr Drug Metab. PMID 24261707
- . PMID 15340055
- Rodríguez-Sosa M et al. . PMID 16289099
- Wang JC et al. . PMID 15501915
- Rochette-Egly C et al. (2009) Dynamic and combinatorial control of gene expression by nuclear retinoic acid receptors (RARs). Nucl Recept Signal. PMID 19471584
- Pascussi JM et al. (2003) The expression of CYP2B6, CYP2C9 and CYP3A4 genes: a tangle of networks of nuclear and steroid receptors. Biochim Biophys Acta. PMID 12573484
- Marchand A et al. (2005) 2,3,7,8-Tetrachlorodibenzo-p-dioxin induces insulin-like growth factor binding protein-1 gene expression and counteracts the negative effect of insulin. Mol Pharmacol. PMID 15496506
- Gao H et al. (2008) Genome-wide identification of estrogen receptor alpha-binding sites in mouse liver. Mol Endocrinol. PMID 17901129
- Jeon MS et al. (2000) The murine IL-2 promoter contains distal regulatory elements responsive to the Ah receptor, a member of the evolutionarily conserved bHLH-PAS transcription factor family. J Immunol. PMID 11120824